MNXR130076: aldose reductase

Reaction: 3-Methoxyphenylglyoxal (MNXM164251) + NADPH (MNXM738702) = 3-Methoxybenzoyl methanol (MNXM166193) + NADP(+) (MNXM5)
Not balanced or not checked.
Compounds:
- 3-Methoxyphenylglyoxal (MNXM164251; sabiorkM:25852), C9H8O3, charge 0, SMILES COC1=CC=CC(C(=O)C=O)=C1
- NADPH (MNXM738702; chebi:57783), C21H26N7O17P3, charge -4, SMILES NC(=O)C1=CN([C@@H]2O[C@H](COP(=O)([O-])OP(=O)([O-])OC[C@H]3O[C@@H](N4C=NC5=C4N=CN=C5N)[C@H](OP(=O)([O-])[O-])[C@@H]3O)[C@@H](O)[C@H]2O)C=CC1
- 3-Methoxybenzoyl methanol (MNXM166193; sabiorkM:25853)
- NADP(+) (MNXM5; chebi:58349), C21H25N7O17P3, charge -3, SMILES NC(=O)C1=CC=C[N+]([C@@H]2O[C@H](COP(=O)([O-])OP(=O)([O-])OC[C@H]3O[C@@H](N4C=NC5=C4N=CN=C5N)[C@H](OP(=O)([O-])[O-])[C@@H]3O)[C@@H](O)[C@H]2O)=C1
EC numbers: 1.1.1.21 (aldose reductase)

The same reaction in each source database:
- SABIO-RK 10824: H+ + NADPH + 3-Methoxyphenylglyoxal = NADP+ + 3-Methoxybenzoyl methanol
